Menaquinone biosynthesis in Staphylococcus aureus (strain Newman)

Class: Quinol/quinone metabolism

Member: 2-succinyl-5-enolpyruvyl-6-hydroxy-3-cyclohexene-1-carboxylate synthase, gene menD (NWMN_0913), UniProt A6QFQ3, EC 2.2.1.9
  isochorismate + 2-oxoglutarate + H(+) = 5-enolpyruvoyl-6-hydroxy-2-succinyl-cyclohex-3-ene-1-carboxylate + CO2 [RHEA:25593]
  Cofactors: Mg(2+), Mn(2+), thiamine diphosphate
  Evidence for the pathway: by sequence model
Member: 2-succinylbenzoate--CoA ligase, gene menE (NWMN_1686), UniProt A6QHX6, EC 6.2.1.26
  2-succinylbenzoate + ATP + CoA = 2-succinylbenzoyl-CoA + AMP + diphosphate [RHEA:17009]
  Evidence for the pathway: by sequence model

Sub-pathway: menaquinol from 1,4-dihydroxy-2-naphthoate
Step 2 of 2: Demethylmenaquinone methyltransferase, gene menG (NWMN_1380), UniProt A6QH20, EC 2.1.1.163
  a 2-demethylmenaquinol + S-adenosyl-L-methionine = a menaquinol + S-adenosyl-L-homocysteine + H(+) [RHEA:42640]
  Function: Methyltransferase required for the conversion of demethylmenaquinol (DMKH2) to menaquinol (MKH2).
  Evidence for the pathway: by sequence model
